TLX2 (T cell leukemia homeobox 2)
Homo sapiens, CollecTRI2

Regulator class: DNA-binding transcription factor
Content: signed links from curated resources and from text mining of abstracts (ExTRI2); counts in brackets are statements of an increase or a decrease

Activated targets (12):
- CA2 (carbonic anhydrase 2): ExTRI2; PMID 38061206
- CD86 (CD86 molecule): ExTRI2; PMID 21307349
- CORO1A (coronin 1A): ExTRI2; PMID 35831286
- CYP4F3 (cytochrome P450 family 4 subfamily F member 3): ExTRI2; PMID 15911315
- GFAP (glial fibrillary acidic protein): ExTRI2; PMID 35096711
- GFRA1 (GDNF family receptor alpha 1): ExTRI2; PMID 35096711
- MUC5AC (mucin 5AC, oligomeric mucus/gel-forming): ExTRI2; PMID 30482841
- NEUROD1 (neuronal differentiation 1): ExTRI2; PMID 35831286
- RET (ret proto-oncogene): GEREDB, Pavlidis2021 (2 up, 0 down); PMID 16127999
- RYR1 (ryanodine receptor 1): ExTRI2; PMID 22327339
- TBX15 (T-box transcription factor 15): ExTRI2; PMID 33539429
- TRPC6 (transient receptor potential cation channel subfamily C member 6): ExTRI2; PMID 23224892

Repressed targets (6):
- GRIN1 (glutamate ionotropic receptor NMDA type subunit 1): ExTRI2; PMID 32184818
- KCNH2 (potassium voltage-gated channel subfamily H member 2): ExTRI2; PMID 21950687
- NLGN1 (neuroligin 1): ExTRI2; PMID 32184818
- NRXN1 (neurexin 1): ExTRI2; PMID 32184818
- SLC17A7 (solute carrier family 17 member 7): ExTRI2; PMID 32184818
- SLC8A1 (solute carrier family 8 member A1): ExTRI2 (0 up, 4 down); PMID 18507397, 16782052, 15504362

Targets with no sign in the literature, given a positive sign by the database's default rules (2):
- GLB1 (galactosidase beta 1): ExTRI2; PMID 14598259
- SLC8A3 (solute carrier family 8 member A3): ExTRI2; PMID 23066092
